Type: small molecule
Organism: Homo sapiens

Curated causal relations that act on it:
- TPO (Thyroid peroxidase) up-regulates the quantity of [this small molecule] by chemical modification.
  Evidence (PMID 16098474; Homo sapiens): TPO plays a key role in thyroid hormone synthesis by catalyzing both the iodination of tyrosine residues to form monoiodotyrosine (MIT) and diiodotyrosine (DIT) residues. The first step in the process of thyroid hormone synthesis is the binding of iodine to tyrosine residues in Tg, which yields MIT and DIT residues.
- 3-iodo-L-tyrosine (small molecule) up-regulates the quantity of [this small molecule] as its precursor.
  Evidence (PMID 28153798; Homo sapiens): The synthesis of T3 and T4 is achieved through the transfer of an iodophenoxyl group from a MIT or DIT residue called a "donor" onto a DIT residue called an "acceptor". TPO seems to be primarily responsible for catalyzing the oxidations of iodotyrosines.
- iodide (small molecule) up-regulates the quantity of [this small molecule] as its precursor.
  Evidence (PMID 16098474; Homo sapiens): TPO plays a key role in thyroid hormone synthesis by catalyzing both the iodination of tyrosine residues to form monoiodotyrosine (MIT) and diiodotyrosine (DIT) residues. The first step in the process of thyroid hormone synthesis is the binding of iodine to tyrosine residues in Tg, which yields MIT and DIT residues.
  Evidence (PMID 23349248; Homo sapiens): After transport through the apical membrane, I− is covalently bound to the tyrosyl residues of Tg by thyroid peroxidase (TPO).
- IYD (Iodotyrosine deiodinase 1) down-regulates the quantity of [this small molecule] by chemical modification.
  Evidence (PMID 28153798; Homo sapiens): MIT and DIT, which are deiodinated by iodotyrosine dehalogenase (DEHAL1) that seems to be present in the apical plasma membrane. MIT and DIT are liberated, and the deiodination of these molecules by DEHAL1 is important for providing a sustained source of intrathyroidal iodide.

Regulated entity: 3,5-diiodo-L-tyrosine
Identifier: CHEBI:15768